Cyp11b1 (MGI:MGI:88583)
GO-CAM causal activity model. Organism: Mus musculus.

Annotated activities:
- Cyp11b1 has corticosterone 18-monooxygenase activity [direct assay: PMID 1686470]
- Cyp11b1 acts causally upstream of or within glucocorticoid biosynthetic process [direct assay: PMID 1686470]
Other statements:
- Cyp11b1 (located in mitochondrion) [direct assay: PMID 10224232]